MNXR132656: Purine-nucleoside phosphorylase (Inosine)

Reaction: alpha-D-ribose 1-phosphate (MNXM1103205) + hypoxanthine (MNXM732487) = inosine (MNXM1103335) + phosphate (MNXM9)
Mass and charge balanced.
Compounds:
- alpha-D-ribose 1-phosphate (MNXM1103205; chebi:57720), C5H9O8P, charge -2, SMILES O=P([O-])([O-])O[C@H]1O[C@H](CO)[C@@H](O)[C@H]1O
- hypoxanthine (MNXM732487; chebi:17368), C5H4N4O, charge 0, SMILES O=C1NC=NC2=C1NC=N2
- inosine (MNXM1103335; chebi:17596), C10H12N4O5, charge 0, SMILES OC[C@H]1O[C@@H](N2C=NC3=C2N=CN=C3O)[C@H](O)[C@@H]1O
- phosphate (MNXM9; chebi:43474), HO4P, charge -2, SMILES [H]OP(=O)([O-])[O-]
EC numbers: 2.4.2.1 (purine-nucleoside phosphorylase); 2.4.2.15 (guanosine phosphorylase); 2.4.2.28 (S-methyl-5'-thioadenosine phosphorylase)

The same reaction in each source database:
- BiGG PUNP5 (Purine-nucleoside phosphorylase (Inosine)): Hypoxanthine + Alpha-D-Ribose 1-phosphate = Inosine + Phosphate
- BiGG PUNP5_1 (Purine-nucleoside phosphorylase (Inosine)): Hypoxanthine + Alpha-D-Ribose 1-phosphate = H+ + Inosine + Phosphate
- KEGG R01863 (inosine:phosphate alpha-D-ribosyltransferase): Inosine + Orthophosphate <=> Hypoxanthine + alpha-D-Ribose 1-phosphate
- MetaCyc INOPHOSPHOR-RXN: inosine + phosphate <=> hypoxanthine + alpha-D-ribose-1-phosphate
- Rhea 27646: inosine + phosphate = alpha-D-ribose 1-phosphate + hypoxanthine
- SABIO-RK 125: Phosphate + Inosine = Hypoxanthine + alpha-D-Ribose 1-phosphate
- SABIO-RK 1933: Phosphate + Inosine = Hypoxanthine + D-Ribose 1-phosphate
- ModelSEED rxn01358 (inosine:phosphate alpha-D-ribosyltransferase; R01863; inosine phosphorylase; inosine:orthophosphate ribosyltransferase; purine-nucleoside phosphorylase (Inosine); purine-nucleosidephosphorylase-Inosine): Phosphate + Inosine = HYXN + Ribose 1-phosphate
- VMH PUNP5: hydrogenphosphate + Inosine => Hypoxanthine + alpha-D-Ribose 1-phosphate
